Reaction: N-(4-oxobutylpyrrolinium) ion (MNXM1409495) = 1-formylpyrrolizidine (MNXM1559976) + H(+) (MNXM1)
Mass and charge balanced.
Compounds:
- N-(4-oxobutylpyrrolinium) ion (MNXM1409495; chebi:228189), C8H14NO, charge 1, SMILES O=CCCC[N+]1=CCCC1
- 1-formylpyrrolizidine (MNXM1559976; metacycM:CPD-26262), C8H13NO, charge 0, SMILES O=C[C@H]1CCN2CCC[C@H]12
- H(+) (MNXM1; mnx:PROTON), H, charge 1, SMILES [H+]

The same reaction in each source database:
- KEGG: N-(4-Oxobutylpyrrolinium) ion <=> 1-Formylpyrrolizidine + H+
- MetaCyc: 1-(4-oxobutyl)-3,4-dihydro-2H-pyrrol-1-ium => 1-formylpyrrolizidine + H+
- Rhea: N-(4-oxobutylpyrrolinium) ion = 1-formylpyrrolizidine

Names: homospermidine oxidase
EC numbers: 1.4.3.27 (homospermidine oxidase)
Source identifiers: KEGG R13140, MetaCyc RXN-23693, Rhea 77931
MetaNetX MNXR202775
